L-homocysteine biosynthesis in Bartonella henselae (strain ATCC 49882 / DSM 28221 / CCUG 30454 / Houston 1) (Rochalimaea henselae)

Class: Amino-acid biosynthesis

Sub-pathway: L-homocysteine from S-adenosyl-L-homocysteine
Step 1 of 1: Adenosylhomocysteinase, gene ahcY (BH00310), UniProt Q6G584, EC 3.13.2.1
  S-adenosyl-L-homocysteine + H2O = L-homocysteine + adenosine [RHEA:21708]
  Cofactors: NAD(+)
  Location: Cytoplasm
  Evidence for the pathway: by sequence model
